Reaction: diphosphate (MNXM11) + hydropyrenol (MNXM746761) = (2E,6E,10E)-geranylgeranyl diphosphate (MNXM728266) + H2O (WATER)
Mass and charge balanced.

The same reaction in each source database:
- KEGG: Geranylgeranyl diphosphate + H2O <=> Hydropyrenol + Diphosphate
- MetaCyc: geranylgeranyl diphosphate + H2O => hydropyrenol + diphosphate
- Rhea: (2E,6E,10E)-geranylgeranyl diphosphate + H2O = hydropyrenol + diphosphate

Names: geranylgeranyl-diphosphate diphosphate-lyase (cyclizing, hydropyrenol-forming); hydropyrenol synthase
EC numbers: 4.2.3.202 (hydropyrenol synthase)
Source identifiers: KEGG R12364, MetaCyc RXN-20047, Rhea 59232
MetaNetX MNXR171275
